Relations of Homo sapiens RNU6-1045P in Comparative Toxicogenomics Database, through Pathway Commons

RNU6-1045P is affected by bisphenol F [PMID 33476716].